Reaction: N1-Amidinostreptamine 6-phosphate + L-Arginine <=> Streptidine 6-phosphate + L-Ornithine
KEGG reaction R05547

[Equation]
N1-Amidinostreptamine 6-phosphate + L-Arginine <=> Streptidine 6-phosphate + L-Ornithine

[Compounds]
L-Arginine (C00062, C6H14N4O2)
L-Ornithine (C00077, C5H12N2O2)
Streptidine 6-phosphate (C01121, C8H19N6O7P)
N1-Amidinostreptamine 6-phosphate (C11351, C7H17N4O7P)

[Substrate-product pairs]
L-Arginine / L-Ornithine (RC00024)
Streptidine 6-phosphate / N1-Amidinostreptamine 6-phosphate (RC00939)

[Pathways]
Streptomycin biosynthesis (map00521)
Biosynthesis of secondary metabolites (map01110)

[Comment]
StrB1/2

[References]
Fritsche E et al. Crystal structure of L-arginine:inosamine-phosphate amidinotransferase StrB1 from Streptomyces griseus: an enzyme involved in streptomycin biosynthesis. Biochemistry 37:17664-72 (1998) PMID:9922132
